RHEA:56228: (9Z)-hexadecenoyl-CoA + sn-glycerol 3-phosphocholine = (9Z-hexadecenoyl)-sn-glycero-3-phosphocholine + CoA

Left side:
- (9Z)-hexadecenoyl-CoA [palmitoleoyl-CoA(4−)]: CHEBI:61540; formula C37H60N7O17P3S, charge -4; SMILES CCCCCC/C=C\CCCCCCCC(=O)SCCNC(=O)CCNC(=O)[C@H](O)C(C)(C)COP(=O)([O-])OP(=O)([O-])OC[C@H]1O[C@@H](n2cnc3c(N)ncnc32)[C@H](O)[C@@H]1OP(=O)([O-])[O-]
- sn-glycerol 3-phosphocholine [choline alfoscerate]: CHEBI:16870; formula C8H20NO6P, charge 0; SMILES C[N+](C)(C)CCOP(=O)([O-])OC[C@H](O)CO
Right side:
- (9Z-hexadecenoyl)-sn-glycero-3-phosphocholine [[(9Z)-hexadecenoyl]-sn-glycero-3-phosphocholine]: CHEBI:140432; formula C24H48NO7P, charge 0; SMILES *OC[C@H](COP(=O)([O-])OCC[N+](C)(C)C)O*
- CoA [coenzyme A(4−)]: CHEBI:57287; formula C21H32N7O16P3S, charge -4; SMILES CC(C)(COP(=O)([O-])OP(=O)([O-])OC[C@H]1O[C@@H](n2cnc3c(N)ncnc32)[C@H](O)[C@@H]1OP(=O)([O-])[O-])[C@@H](O)C(=O)NCCC(=O)NCCS
Reaction SMILES (left to right): CCCCCC/C=C\CCCCCCCC(=O)SCCNC(=O)CCNC(=O)[C@H](O)C(C)(C)COP(=O)([O-])OP(=O)([O-])OC[C@H]1O[C@@H](N2C=NC3=C2N=CN=C3N)[C@H](O)[C@@H]1OP(=O)([O-])[O-].C[N+](C)(C)CCOP(=O)([O-])OC[C@H](O)CO>>*OC[C@]([H])(COP(=O)([O-])OCC[N+](C)(C)C)O*.CC(C)(COP(=O)([O-])OP(=O)([O-])OC[C@H]1O[C@@H](N2C=NC3=C2N=CN=C3N)[C@H](O)[C@@H]1OP(=O)([O-])[O-])[C@@H](O)C(=O)NCCC(=O)NCCS
Status: approved, chemically balanced.
Specific form of: sn-glycerol 3-phosphocholine + an acyl-CoA = a monoacyl-sn-glycero-3-phosphocholine + CoA (RHEA:58460)

Enzymes curated in Swiss-Prot (1 proteins, 1 organisms):
- Ricinus communis (Castor bean): GPC1, Glycerophosphocholine acyltransferase 1 (B9RK42; physiological direction left-to-right; experimental; PMID:27758859)

Literature: PMID:27758859
